MNXR170047: tRNA-dihydrouridine(16/17) synthase [NAD(P)(+)]

Reaction: 5,6-dihydrouridine(16) in tRNA (MNXM1090669) + NADP(+) (MNXM5) = uridine(16) in tRNA (MNXM1090670) + NADPH (MNXM738702)
Not balanced or not checked.
Compounds:
- 5,6-dihydrouridine(16) in tRNA (MNXM1090669; rheaG:13543)
- NADP(+) (MNXM5; chebi:58349), C21H25N7O17P3, charge -3, SMILES NC(=O)C1=CC=C[N+]([C@@H]2O[C@H](COP(=O)([O-])OP(=O)([O-])OC[C@H]3O[C@@H](N4C=NC5=C4N=CN=C5N)[C@H](OP(=O)([O-])[O-])[C@@H]3O)[C@@H](O)[C@H]2O)=C1
- uridine(16) in tRNA (MNXM1090670; rheaG:13544)
- NADPH (MNXM738702; chebi:57783), C21H26N7O17P3, charge -4, SMILES NC(=O)C1=CN([C@@H]2O[C@H](COP(=O)([O-])OP(=O)([O-])OC[C@H]3O[C@@H](N4C=NC5=C4N=CN=C5N)[C@H](OP(=O)([O-])[O-])[C@@H]3O)[C@@H](O)[C@H]2O)C=CC1
EC numbers: 1.3.1.88 (tRNA-dihydrouridine(16/17) synthase [NAD(P)(+)])

The same reaction in each source database:
- Rhea 53376: 5,6-dihydrouridine(16) in tRNA + NADP(+) = uridine(16) in tRNA + NADPH + H(+)
